Relations of Homo sapiens CDKL4 in Comparative Toxicogenomics Database, through Pathway Commons
Pathway Commons computed the links between genes from records about chemicals. Many just mean that two genes share a chemical or a treatment in the cited papers.

CDKL4 is affected by CGP 52608 [PMID 28238834]; aristolochic acid A [PMID 33212167]; permethrin [PMID 37047231]; valproic acid [PMID 29154799].
CDKL4 is in a complex with RORA.